ATF4 (activating transcription factor 4)
Homo sapiens, OmniPath curated transcription factor targets

Targets, with the resources that list them (64):
- DDIT3 (DNA damage inducible transcript 3): ARACNe-GTEx, CollecTRI, DoRothEA, DoRothEA-A, ExTRI, GEREDB, GOA, HOCOMOCO, JASPAR, KEGG, KEGG-MEDICUS, NTNU.Curated, SIGNOR, TRRUST; PMID 10085237, 12082616, 12083523, 15775988, 16006626, 16246168, 17276738, 17455323 and 10 more
- CHAC1 (ChaC glutathione specific gamma-glutamylcyclotransferase 1): ARACNe-GTEx, CollecTRI, DoRothEA, ExTRI, HOCOMOCO, JASPAR, ReMap, TRRUST; PMID 21737788, 23615711
- SIRT1 (sirtuin 1): CollecTRI, DoRothEA, ExTRI, NTNU.Curated, TRRUST; PMID 21801305, 22363646, 24100623
- DDR2 (discoidin domain receptor tyrosine kinase 2): CollecTRI, DoRothEA, ExTRI, GEREDB, HOCOMOCO, JASPAR, ReMap, TRRUST; PMID 20564243
- MAP1LC3B (microtubule associated protein 1 light chain 3 beta): CollecTRI, DoRothEA, ExTRI, GEREDB, TRRUST; PMID 20038797, 20514020
- YARS1 (tyrosyl-tRNA synthetase 1): ARACNe-GTEx, DoRothEA, ReMap, SIGNOR; PMID 33384352
- HSPA5 (heat shock protein family A (Hsp70) member 5): CollecTRI, DoRothEA, ExTRI, GEREDB, GOA, Pavlidis2021, SIGNOR, TRRUST; PMID 12871976, 16205636, 16788740, 18815184, 19564919, 22802018, 25681212
- CARS1 (cysteinyl-tRNA synthetase 1): ARACNe-GTEx, CollecTRI, DoRothEA, HOCOMOCO, JASPAR, ReMap, SIGNOR; PMID 33384352
- PTGS2 (prostaglandin-endoperoxide synthase 2): CollecTRI, DoRothEA, DoRothEA-A, ExTRI, HTRI, HTRIdb, NTNU.Curated, RegNetwork, TRED, TRRUST; PMID 12057991, 21244365
- CYP11B2 (cytochrome P450 family 11 subfamily B member 2): KEGG-MEDICUS
- POU1F1 (POU class 1 homeobox 1): KEGG-MEDICUS
- GARS1 (glycyl-tRNA synthetase 1): DoRothEA, ReMap, SIGNOR; PMID 33384352
- NARS2 (asparaginyl-tRNA synthetase 2, mitochondrial): CollecTRI, SIGNOR; PMID 33384352
- TARS2 (threonyl-tRNA synthetase 2, mitochondrial): CollecTRI, SIGNOR; PMID 33384352
- DDIT4 (DNA damage inducible transcript 4): CollecTRI, DoRothEA, ExTRI, GEREDB, HOCOMOCO, ReMap, SIGNOR, TRRUST; PMID 19059405, 19114033, 19439225
- CA9 (carbonic anhydrase 9): CollecTRI, DoRothEA, ExTRI, TRRUST; PMID 19564335
- VEGFA (vascular endothelial growth factor A): CollecTRI, DoRothEA, ExTRI, GOA, HOCOMOCO, JASPAR, KEGG, ReMap, TRRUST; PMID 14747470, 15788408, 18172307, 18451308, 18617696, 18829529, 20221394, 20824063 and 4 more
- S100P (S100 calcium binding protein P): CollecTRI, DoRothEA, ExTRI, NTNU.Curated, ReMap, TRRUST; PMID 19073601
- CEBPB (CCAAT enhancer binding protein beta): CollecTRI, DoRothEA, DoRothEA-A, ExTRI, HTRI, HTRIdb, ReMap, TRRUST; PMID 16026328
- WARS1 (tryptophanyl-tRNA synthetase 1): DoRothEA, HOCOMOCO, JASPAR, ReMap, SIGNOR; PMID 33384352
- FGF21 (fibroblast growth factor 21): CollecTRI, DoRothEA, ExTRI, HOCOMOCO, JASPAR, KEGG, ReMap, SIGNOR, TRRUST; PMID 22233381
- TRIB3 (tribbles pseudokinase 3): CollecTRI, DoRothEA, ExTRI, GOA, ReMap, TRRUST; PMID 15775988, 15781252, 18408768, 18940792, 20592469, 21068199, 21220698
- HRK (harakiri, BCL2 interacting protein): CollecTRI, DoRothEA, ExTRI, HOCOMOCO, JASPAR, TRRUST; PMID 23090478
- DARS2 (aspartyl-tRNA synthetase 2, mitochondrial): CollecTRI, SIGNOR; PMID 33384352
- EGR1 (early growth response 1): KEGG-MEDICUS
- SARS2 (seryl-tRNA synthetase 2, mitochondrial): CollecTRI, SIGNOR; PMID 33384352
- SIRT2 (sirtuin 2): CollecTRI, DoRothEA, TRRUST; PMID 21801305
- ASNS (asparagine synthetase (glutamine-hydrolyzing)): ARACNe-GTEx, CollecTRI, DoRothEA, DoRothEA-A, ExTRI, GEREDB, GOA, HTRI, HTRIdb, NTNU.Curated, Pavlidis2021, ReMap, RegNetwork, SIGNOR, TRED, TRRUST; PMID 11960987, 15385533, 16164412, 17276738, 18840095, 18940792, 23403946
- APOE (apolipoprotein E): CollecTRI, DoRothEA, ExTRI, TRRUST; PMID 22028770
- UCP1 (uncoupling protein 1): KEGG
- ATG5 (autophagy related 5): CollecTRI, DoRothEA, TRRUST; PMID 20038797
- ZNF516 (zinc finger protein 516): KEGG
- CASP1_NLRP1_PYCARD: SIGNOR; PMID 26086088
- SIGMAR1 (sigma receptor chaperone 1): CollecTRI, DoRothEA, SIGNOR, TRRUST; PMID 22079628
- NARS1 (asparaginyl-tRNA synthetase 1): CollecTRI, DoRothEA, ReMap, SIGNOR; PMID 33384352
- TNFRSF10B (TNF receptor superfamily member 10b): CollecTRI, DoRothEA, GOA, ReMap, TRRUST; PMID 21044953, 24939851
- PPARGC1B (PPARG coactivator 1 beta): KEGG
- NDC80 (NDC80 kinetochore complex component): CollecTRI, DoRothEA, GEREDB, TRRUST; PMID 17822787
- AARS1 (alanyl-tRNA synthetase 1): ARACNe-GTEx, DoRothEA, HOCOMOCO, JASPAR, ReMap, SIGNOR; PMID 33384352
- DYRK3 (dual specificity tyrosine phosphorylation regulated kinase 3): SIGNOR; PMID 31066068
- CCL2 (C-C motif chemokine ligand 2): CollecTRI, CytReg, DoRothEA, TRRUST; PMID 16931790
- IARS1 (isoleucyl-tRNA synthetase 1): CollecTRI, DoRothEA, HOCOMOCO, ReMap, SIGNOR; PMID 33384352
- CEBPZ (CCAAT enhancer binding protein zeta): KEGG
- IGFBP1 (insulin like growth factor binding protein 1): CollecTRI, DoRothEA, ExTRI, TRRUST; PMID 16687408
- LARS2 (leucyl-tRNA synthetase 2, mitochondrial): CollecTRI, SIGNOR; PMID 33384352
- F7 (coagulation factor VII): CollecTRI, DoRothEA, ExTRI, ReMap, TRRUST; PMID 22848420
- CXCL8 (C-X-C motif chemokine ligand 8): CollecTRI, CytReg, DoRothEA, KEGG, TRRUST; PMID 16931790
- YARS2 (tyrosyl-tRNA synthetase 2): CollecTRI, SIGNOR; PMID 33384352
- AARS2 (alanyl-tRNA synthetase 2, mitochondrial): CollecTRI, SIGNOR; PMID 33384352
- NUPR1 (nuclear protein 1, transcriptional regulator): ARACNe-GTEx, CollecTRI, DoRothEA, ExTRI, HOCOMOCO, JASPAR, ReMap, SIGNOR, TRRUST; PMID 19946894
- SARS1 (seryl-tRNA synthetase 1): ARACNe-GTEx, DoRothEA, ReMap, SIGNOR; PMID 33384352
- IRF7 (interferon regulatory factor 7): CollecTRI, DoRothEA, TRRUST; PMID 21148039
- DISC1 (DISC1 scaffold protein): CollecTRI, DoRothEA, RegNetwork, TRED, TRRUST; PMID 12812986
- LARS1 (leucyl-tRNA synthetase 1): CollecTRI, DoRothEA, ReMap, SIGNOR; PMID 33384352
- MCL1 (MCL1 apoptosis regulator, BCL2 family member): CollecTRI, DoRothEA, ExTRI, KEGG, Pavlidis2021, TRRUST; PMID 22128141
- WARS2 (tryptophanyl tRNA synthetase 2, mitochondrial): CollecTRI, SIGNOR; PMID 33384352
- IL6 (interleukin 6): CollecTRI, CytReg, DoRothEA, ExTRI, TRRUST; PMID 16931790, 23990363
- ATF3 (activating transcription factor 3): CollecTRI, DoRothEA, ExTRI, FANTOM4, GOA, HOCOMOCO, JASPAR, ReMap, TRRUST; PMID 10085237, 16246168, 16989641, 17042743, 21801305, 22819556, 23269699, 25681212
- PLAU (plasminogen activator, urokinase): CollecTRI, DoRothEA, TRRUST; PMID 18829529
- EPRS1 (glutamyl-prolyl-tRNA synthetase 1): DoRothEA, ReMap, SIGNOR; PMID 33384352
- PPP1R15A (protein phosphatase 1 regulatory subunit 15A): CollecTRI, DoRothEA, ExTRI, RegNetwork, SIGNOR, TRED; PMID 12840028, 19564919, 23907468, 31226023
- CARS2 (cysteinyl-tRNA synthetase 2, mitochondrial): CollecTRI, SIGNOR; PMID 33384352
- FGF19 (fibroblast growth factor 19): CollecTRI, DoRothEA, ExTRI, SIGNOR, TRRUST; PMID 23205607
- BGLAP (bone gamma-carboxyglutamate protein): CollecTRI, DoRothEA, ExTRI, NTNU.Curated, TRRUST; PMID 15377660, 15911876, 16000305, 18171674, 18187540, 18460422, 19016261, 19232401 and 4 more
